Left side:
- a 1-acyl-2-(5Z,8Z,11Z,14Z-eicosatetraenoyl)-sn-glycero-3-phospho-(1D-myo-inositol) [1-acyl-2-arachidonoyl-sn-glycero-3-phospho-1D-myo-inositol(1−)]: CHEBI:75243; formula C30H47O13PR, charge -1; SMILES *C(=O)OC[C@H](COP(=O)([O-])O[C@@H]1[C@H](O)[C@H](O)[C@@H](O)[C@H](O)[C@H]1O)OC(=O)CCC/C=C\C/C=C\C/C=C\C/C=C\CCCCC
- O2 [dioxygen]: CHEBI:15379; formula O2, charge 0; SMILES O=O
Right side:
- a 1-acyl-2-(15-hydroperoxy-5Z,8Z,11Z,13E-eicosatetraenoyl)-sn-glycero-3-phospho-(1D-myo-inositol) [1-acyl-2-(15-hydroperoxyarachidonoyl)-sn-glycero-3-phospho-1D-myo-inositol(1−)]: CHEBI:146285; formula C30H47O15PR, charge -1; SMILES [1*]C(=O)OC[C@H](COP(=O)([O-])O[C@@H]1[C@H](O)[C@H](O)[C@@H](O)[C@H](O)[C@H]1O)OC(=O)CCC/C=C\C/C=C\C/C=C\C=C\C(CCCCC)OO
Reaction SMILES (left to right): *C(=O)OC[C@H](COP(=O)([O-])O[C@@H]1[C@H](O)[C@H](O)[C@@H](O)[C@H](O)[C@H]1O)OC(=O)CCC/C=C\C/C=C\C/C=C\C/C=C\CCCCC.O=O>>[1*]C(=O)OC[C@H](COP(=O)([O-])O[C@@H]1[C@H](O)[C@H](O)[C@@H](O)[C@H](O)[C@H]1O)OC(=O)CCC/C=C\C/C=C\C/C=C\C=C\C(CCCCC)OO
Status: approved, chemically balanced.

Enzymes curated in Swiss-Prot (3 proteins, 3 organisms):
- Homo sapiens (Human): ALOX15B, Polyunsaturated fatty acid lipoxygenase ALOX15B (O15296; physiological direction left-to-right; experimental; PMID:27435673)
- Mus musculus (Mouse): Alox8, Polyunsaturated fatty acid lipoxygenase ALOX8 (O35936; physiological direction left-to-right; experimental; PMID:27435673)
- Rattus norvegicus (Rat): Alox15b, Polyunsaturated fatty acid lipoxygenase ALOX15B (Q8K4F2; physiological direction left-to-right; by similarity)

Literature: PMID:27435673

These participants make up RHEA:63276: a 1-acyl-2-(5Z,8Z,11Z,14Z-eicosatetraenoyl)-sn-glycero-3-phospho-(1D-myo-inositol) + O2 = a 1-acyl-2-(15-hydroperoxy-5Z,8Z,11Z,13E-eicosatetraenoyl)-sn-glycero-3-phospho-(1D-myo-inositol)
General form of 1 reaction(s):
- 1-octadecanoyl-2-(5Z,8Z,11Z,14Z-eicosatetraenoyl)-sn-glycero-3-phospho-(1D-myo-inositol) + O2 = 1-octadecanoyl-2-(15-hydroperoxy-5Z,8Z,11Z,13E-eicosatetraenoyl)-sn-glycero-3-phospho-(1D-myo-inositol) (RHEA:63272)
